Pramel1, Pramex1 mouse PMID:38395975
Organism: Mus musculus
Type: Gene Ontology causal activity model
Gene products: Pramel1, Pramex1

Steps, upstream to downstream:
1. activity of Pramex1 [genetic interaction: PMID 38395975]
   is causally upstream of or within step 2 (retinoic acid receptor signaling pathway) [genetic interaction: PMID 38395975]
2. retinoic acid receptor signaling pathway
   happens during: spermatogenesis [PMID 38395975]
3. activity of Pramel1 [genetic interaction: PMID 38395975]
   is causally upstream of or within step 4 (retinoic acid receptor signaling pathway) [genetic interaction: PMID 38395975]
4. retinoic acid receptor signaling pathway
   happens during: spermatogenesis [PMID 38395975]
5. activity of Pramex1 [genetic interaction: PMID 38395975]
   is causally upstream of or within seminiferous tubule development [genetic interaction: PMID 38395975]
6. activity of Pramel1 [genetic interaction: PMID 38395975]
   is causally upstream of or within seminiferous tubule development [genetic interaction: PMID 38395975]
7. activity of Pramex1 [genetic interaction: PMID 38395975]
   is causally upstream of or within multicellular organismal reproductive process [genetic interaction: PMID 38395975]
8. activity of Pramel1 [genetic interaction: PMID 38395975]
   is causally upstream of or within multicellular organismal reproductive process [genetic interaction: PMID 38395975]
9. activity of Pramex1 [genetic interaction: PMID 38395975]
   is causally upstream of or within ovarian follicle development [genetic interaction: PMID 38395975]
10. activity of Pramel1 [genetic interaction: PMID 38395975]
   is causally upstream of or within ovarian follicle development [genetic interaction: PMID 38395975]
11. activity of Pramex1 [genetic interaction: PMID 38395975]
   is causally upstream of or within spermatogenesis [genetic interaction: PMID 38395975]
12. activity of Pramel1 [genetic interaction: PMID 38395975]
   is causally upstream of or within spermatogenesis [genetic interaction: PMID 38395975]